EC 1.14.14.41: (E)-2-methylbutanal oxime monooxygenase

Reaction catalysed:
- (1E,2S)-2-methylbutanal oxime + reduced [NADPH--hemoprotein reductase] + O2 = 2-hydroxy-2-methylbutanenitrile + oxidized [NADPH--hemoprotein reductase] + 2 H2O + H(+)
- (E)-2-methylpropanal oxime + reduced [NADPH--hemoprotein reductase] + O2 = 2-hydroxy-2-methylpropanenitrile + oxidized [NADPH--hemoprotein reductase] + 2 H2O + H(+)
Other names: CYP71E7
Comments:
- Involved in the biosynthesis of the cyanogenic glucosides lotaustralin and linamarin.
- It catalyzes three different activities - isomerization of its substrate the (E) isomer to the (Z) isomer, dehydration, and C-hydroxylation.
- Formerly EC 1.14.13.n8.
Class: Oxidoreductases (EC 1.-.-.-) > Acting on paired donors, with incorporation or reduction of molecular oxygen. The oxygen incorporated need not be derived from O2 (EC 1.14.-.-) > With reduced flavin or flavoprotein as one donor, and incorporation of one atom of oxygen (EC 1.14.14.-)
Rhea reactions: (1E,2S)-2-methylbutanal oxime + reduced [NADPH--hemoprotein reductase] + O2 = 2-hydroxy-2-methylbutanenitrile + oxidized [NADPH--hemoprotein reductase] + 2 H2O + H(+) (RHEA:28422); (E)-2-methylpropanal oxime + reduced [NADPH--hemoprotein reductase] + O2 = 2-hydroxy-2-methylpropanenitrile + oxidized [NADPH--hemoprotein reductase] + 2 H2O + H(+) (RHEA:51952)
Cofactors recorded on its proteins: heme (1)

Swiss-Prot proteins (1 in 1 organisms):
- Manihot esculenta (Cassava) (Jatropha manihot): CYP71E7 (Q6XQ14)
